plata_orig_xml (BioModels MODEL2408040005): Ion
Organism: an unnamed organism
1 reaction.

- 4 Fe2 + 4 H + O2 → 4 Fe3 + 2 H2O in the cytoplasm. ferroxidase (EC 1.16.3.1), no gene assigned.